RHEA:87439: (4Z,7Z,10Z,13Z,16Z,19Z)-docosahexaenoyl-CoA + 1-hexadecanoyl-sn-glycero-3-phosphoethanolamine = 1-hexadecanoyl-2-(4Z,7Z,10Z,13Z,16Z,19Z-docosahexaenoyl)-sn-glycero-3-phosphoethanolamine + CoA

Left side:
- (4Z,7Z,10Z,13Z,16Z,19Z)-docosahexaenoyl-CoA [(4Z,7Z,10Z,13Z,16Z,19Z)-docosahexaenoyl-CoA(4−)]: CHEBI:74298; formula C43H62N7O17P3S, charge -4; SMILES CC/C=C\C/C=C\C/C=C\C/C=C\C/C=C\C/C=C\CCC(=O)SCCNC(=O)CCNC(=O)[C@H](O)C(C)(C)COP(=O)([O-])OP(=O)([O-])OC[C@H]1O[C@@H](n2cnc3c(N)ncnc32)[C@H](O)[C@@H]1OP(=O)([O-])[O-]
- 1-hexadecanoyl-sn-glycero-3-phosphoethanolamine [1-hexadecanoyl-sn-glycero-3-phosphoethanolamine zwitterion]: CHEBI:73004; formula C21H44NO7P, charge 0; SMILES CCCCCCCCCCCCCCCC(=O)OC[C@@H](O)COP(=O)([O-])OCC[NH3+]
Right side:
- 1-hexadecanoyl-2-(4Z,7Z,10Z,13Z,16Z,19Z-docosahexaenoyl)-sn-glycero-3-phosphoethanolamine [1-hexadecanoyl-2-(4Z,7Z,10Z,13Z,16Z,19Z-docosahexaenoyl)-sn-glycero-3-phosphoethanolamine zwitterion]: CHEBI:78261; formula C43H74NO8P, charge 0; SMILES CC/C=C\C/C=C\C/C=C\C/C=C\C/C=C\C/C=C\CCC(=O)O[C@H](COC(=O)CCCCCCCCCCCCCCC)COP(=O)([O-])OCC[NH3+]
- CoA [coenzyme A(4−)]: CHEBI:57287; formula C21H32N7O16P3S, charge -4; SMILES CC(C)(COP(=O)([O-])OP(=O)([O-])OC[C@H]1O[C@@H](n2cnc3c(N)ncnc32)[C@H](O)[C@@H]1OP(=O)([O-])[O-])[C@@H](O)C(=O)NCCC(=O)NCCS
Status: approved, chemically balanced.
Specific form of: a 1-acyl-sn-glycero-3-phosphoethanolamine + an acyl-CoA = a 1,2-diacyl-sn-glycero-3-phosphoethanolamine + CoA (RHEA:32995)

Literature: PMID:32204912
